MICALL1 (MICAL-like 1)
Signalling relations curated in SPIKE. Organism: Homo sapiens.

- Interacts with: YWHAG [PMID 15324660]; YWHAB [PMID 15324660]